Cell-permeable iron inhibits vascular endothelial growth factor receptor-2 signaling and tumor angiogenesis
Cell-permeable iron inhibits vascular endothelial growth factor receptor-2 signaling and tumor angiogenesis. Devika Kir, et al. Oncotarget. 2016 Oct 4;7(40):65348-65363. PMC5323160, Figure 10

. Schematic diagram shows the working model of iron-mediated inhibition of VEGFR-2 signaling pathway and angiogenesis.

Text mining of the figure suggests these Homo sapiens genes: VEGFA, FYN, SHB, CDC42, SRC
